Regulated entity: COL2A1
Type: protein
Organism: Homo sapiens
Identifier: P02458
Protein name: Collagen alpha-1(II) chain

Curated causal relations that act on it:
RUNX2 (Runt-related transcription factor 2) increases the expression of COL2A1 by transcriptional regulation (indirect).
  Evidence (PMID 11331591; Homo sapiens): In addition to osteocalcin, cbfa1 regulates expression of several other genes that are activated during osteoblast

SOX5 (Transcription factor SOX-5) increases the expression of COL2A1 by transcriptional regulation (indirect).
  Evidence (PMID 10980415; Homo sapiens): Since Sox9 also contains a potent transcription activation domain, it is a typical transcription factor. Two other members of the Sox family, L-Sox5 and Sox6, also bind to the 48-bp Col2a1 enhancer and together with Sox9 activate this enhancer as well as the endogenous Col2a1

SOX6 (Transcription factor SOX-6) increases the expression of COL2A1 by transcriptional regulation (indirect).
  Evidence (PMID 10980415; Homo sapiens): Since Sox9 also contains a potent transcription activation domain, it is a typical transcription factor. Two other members of the Sox family, L-Sox5 and Sox6, also bind to the 48-bp Col2a1 enhancer and together with Sox9 activate this enhancer as well as the endogenous Col2a1

SOX9 (Transcription factor SOX-9) increases the expression of COL2A1 by transcriptional regulation (indirect).
  Evidence (PMID 10980415; Homo sapiens): Since Sox9 also contains a potent transcription activation domain, it is a typical transcription factor. Sox9 which binds and activates this enhancer element, is required for chondrocyte differentiation and for expression of a series of chondrocyte-specific marker genes including Col2a1, Col9a2, Col11a2 and Aggrecan.

MMP1 (Interstitial collagenase) destabilizes COL2A1 by cleavage at Gly774 (RGDVGEKgPEGAPGK), Gly906 (EGPPGPQgLAGQRGI).
  Evidence (PMID 17318226; in vitro): In vitro, MMP1 initiates degradation of native fibrillar collagens, crucial components of vertebrate extracellular matrix (ECM), by cleaving the peptide bond between Gly775–Ile776 or Gly775–Lys776 in native type I, II or III collagen molecules3,4.
  Evidence (PMID 8609233; Homo sapiens): MMP-1 cleaves type II collagen at the peptide bond Gly906-Leu907 Proteolysis of triple-helical collagen is an important step in the progression toward irreversible tissue damage in osteoarthritis. Earlier work on the expression of enzymes in cartilage suggested that collagenase-1 (MMP-1) contributes to the process.

MMP13 (Collagenase 3) destabilizes COL2A1 by cleavage at Gly906 (EGPPGPQgLAGQRGI).
  Evidence (PMID 8609233; Homo sapiens): Although it appears that MMP-1 and MMP-13 both cleave type II collagen initially at the same site, MMP-13 affects a secondary cleavage to produce a 1/4-size collagen fragment with an NH2 terminus three amino acids removed from the primary cleavage site.The present work has demonstrated expression of MMP-13 in human osteoarthritic cartilage and shown that MMP-13 has significant type II collagen degrading activity.